Reaction: H2O + Cephaloridine <-> Thien-2-ylacetate + 7-Amino-8-oxo-3-(pyridin-1-ium-1-ylmethyl)-5-thia-1-azabicyclo[4.2.0]oct-2-ene-2-carboxylate (SABIO-RK)
MetaNetX Reaction: MNXR129399

Escherichia coli: penicillin amidase (EC 3.5.1.11).
  Cephaloridine + H2O => Thien-2-ylacetate + 7-Amino-8-oxo-3-(pyridin-1-ium-1-ylmethyl)-5-thia-1-azabicyclo[4.2.0]oct-2-ene-2-carboxylate; rate law Michaelis-Menten; pH 7.5, 25 °C; kcat/Km(Cephaloridine) 3.3e+05 M^-1 s^-1, Km(Cephaloridine) 0.0001 M, kcat 33 s^-1